glutathione-mediated detoxification II

Source: MetaCyc pathway diagram

Identifier: PWY-6842

Processes:
1. glutathione + RX => HX + a glutathione-S-conjugate
   catalysed by: glutathione S-transferase A heterodimer (glutathione S-transferase A2 subunit, glutathione S-transferase A1 subunit); glutathione S-transferase A1; glutathione S-transferase A2; 1-chloro-2,4-dinitrobenzene glutathione S-transferase [multifunctional]; YIR038C [endoplasmic reticulum membrane]; MAAI; YLL060C [nucleus]; glutathione S-transferase
2. a glutathione-S-conjugate + H2O => glu + an [L-cysteinylglycine]-S-conjugate
   catalysed by: YLR299W [vacuolar membrane]; glutathione γ-glutamyl hydrolase/transpeptidase 4 [vacuole]; GGT1; γ-glutamyl transferase 5 (γ-glutamyltransferase 5 large subunit, γ-glutamyltransferase 5 small subunit)
3. an [L-cysteinylglycine]-S-conjugate + H2O => gly + an L-cysteine-S-conjugate
   catalysed by: cysteinylglycinase / cytosolic leucyl aminopeptidase; TpdA (inhibited by dipicolinate, o-phenanthroline); aminopeptidase M (needs or is activated by Zn2+) (inhibited by bestatin)
4. a glutathione-S-conjugate + H2O => gly + a [γ-glutamyl-L-cysteine]-S-conjugate
   catalysed by: CPY [extracellular region]; YBR139W [storage vacuole]; glutathione γ-glutamylcysteinyltransferase 1 (needs or is activated by Cd2+); glutathione glycine hydrolase
5. H2O + a [γ-glutamyl-L-cysteine]-S-conjugate => an L-cysteine-S-conjugate + glu
6. H2O + an L-cysteine-S-conjugate => a thiol + ammonium + pyruvate
   catalysed by: Lcd; KAT1; YFR055W; CBL1 (needs or is activated by PLP [chloroplast]) (inhibited by (2S,3E)-2-amino-4-(2-aminoethoxy)but-3-enoate [chloroplast]); cystathionine β-lyase [peroxisomal membrane]; MetC; KATIII
7. a thiol + SAM => SAH + H+ + a methyl thioether
   catalysed by: thiol methyltransferase; thiol S-methyltransferase
8. an L-cysteine-S-conjugate + malonyl-CoA => coenzyme A + H+ + an N-malonyl-L-cysteine-S-conjugate
   catalysed by: cysteine-S-conjugate N-malonyl transferase
9. H2O + ATP + a glutathione-S-conjugate => a glutathione-S-conjugate [extracellular region] + H+ + phosphate + ADP
   catalysed by: YLL048C [vacuolar membrane]; YDR135C [vacuolar membrane]; MRP1 [extracellular region]
